Heterotrimeric G protein complex (GNAI1, GNB4, GNG8)
Homo sapiens, CORUM

Synonyms: GNAI1-GNB4-GNG8 complex; G protein alpha-beta-gamma trimer; G-protein alphai1-beta4-gamma8 complex
Functions: heterotrimeric G-protein complex; signal transduction; regulation of G protein-coupled receptor signaling pathway
Cell line: Sf9 cells
Purification: coimmunoprecipitation
Reference: PMID 25733868

Subunits (3):
- GNAI1 (G protein subunit alpha i1): Guanine nucleotide-binding protein G(i) subunit alpha-1
- GNB4 (G protein subunit beta 4): Guanine nucleotide-binding protein subunit beta-4
- GNG8 (G protein subunit gamma 8): Guanine nucleotide-binding protein G(I)/G(S)/G(O) subunit gamma-8
